Caption: Causal Loop Diagram Integrating Implementation Strategies and OutcomesNote. At this stage, it becomes apparent that the selected implementation strategy comprises multiple smaller strategies that must be unpacked and integrated into different components of the developing SFD. For now, it is sufficient to broadly understand how the overarching implementation strategy influences the implementation system as a whole. Legend. Yellow variables = implementation outcomes; shades of green variables = proximal implementation strategy impact pathway
Paper: A participatory systems approach for visualizing and testing implementation strategies and mechanisms: evidence adoption in community coalitions. Travis R. Moore, et al. Implement Sci Commun. 2025;6(NA). PMC12487054, F2
Pathway figure: Causal Loop Diagram Integrating Implementation Strategies and OutcomesNote
